Transcription factor: ZBTB33 (zinc finger and BTB domain containing 33)
Species: Homo sapiens
Database: OmniPath curated transcription factor targets

Targets, with the resources that list them (259):
- ABL1: ENCODE-proximal
- ACADSB: ENCODE-proximal
- ACTB: DoRothEA, ENCODE-proximal, ReMap
- AIF1L: ENCODE-proximal
- AKAP11: ENCODE-proximal
- ALDH4A1: ENCODE-distal
- ANKFY1: ENCODE-proximal
- ANKRD13C: ENCODE-proximal
- ANKRD13C-DT: ENCODE-proximal
- ANKRD30BL: ENCODE-proximal
- ARF3: DoRothEA, ENCODE-proximal, HOCOMOCO, JASPAR, ReMap
- ASXL1: ENCODE-proximal
- ATF2 (activating transcription factor 2): ENCODE-proximal
- ATP5PB: ENCODE-proximal
- BANP (BTG3 associated nuclear protein): DoRothEA, ENCODE-proximal, ReMap
- BCR: ENCODE-proximal
- BTBD10 (BTB domain containing 10): ENCODE-proximal
- BZW1: ENCODE-proximal
- C1QTNF5: ENCODE-distal
- C6orf89: ENCODE-proximal
- CAND1: ENCODE-proximal
- CCDC116: ENCODE-proximal
- CCT8: ENCODE-proximal
- CD79A: ENCODE-distal
- CDC20: ENCODE-proximal
- CDC5L: ENCODE-proximal
- CDK12: DoRothEA, ENCODE-proximal, HOCOMOCO, JASPAR, ReMap
- CDKN2A (cyclin dependent kinase inhibitor 2A): CollecTRI, DoRothEA, HTRI, HTRIdb; PMID 19340300
- CEACAM21: ENCODE-distal
- CEACAM5: ENCODE-distal
- CEACAM6: ENCODE-distal
- CES1: ENCODE-distal
- CFAP70: ENCODE-proximal
- CHAF1A: ENCODE-proximal
- CIAPIN1: ENCODE-proximal
- CIP2A: ENCODE-proximal
- CNFN (cornifelin): ENCODE-distal
- COASY (Coenzyme A synthase): ENCODE-proximal
- COQ9 (coenzyme Q9): ENCODE-proximal
- COX11: ENCODE-proximal
- COX7B: ENCODE-proximal
- CRKL: ENCODE-proximal
- CROCCP2: ENCODE-proximal
- CXCL16: ENCODE-distal
- CYB5D1: ENCODE-proximal
- DARS1: DoRothEA, ENCODE-proximal, HOCOMOCO, JASPAR, ReMap
- DCAF16: ENCODE-proximal
- DCAF6 (DDB1 and CUL4 associated factor 6): ENCODE-proximal
- DCTN2 (dynactin subunit 2): ENCODE-proximal
- DENR: ENCODE-proximal
- DHFR2: ENCODE-proximal
- DHRS2: DoRothEA, ENCODE-proximal, ReMap
- DNAJC27 (DnaJ heat shock protein family (Hsp40) member C27): ENCODE-proximal
- DRC4: DoRothEA, ENCODE-proximal, HOCOMOCO, ReMap
- DZIP3: ENCODE-proximal
- ECHS1: ENCODE-proximal
- EGR1: DoRothEA, ENCODE-proximal, ReMap
- EIF4A3: ENCODE-proximal
- EPB41L2: ENCODE-distal
- EPCIP-AS1: ENCODE-proximal
- ERCC6L2: ENCODE-proximal
- ERCC6L2-AS1: ENCODE-proximal
- ERGIC2: DoRothEA, ENCODE-proximal, HOCOMOCO, JASPAR, ReMap
- ETFB: ENCODE-distal
- EZH2: ENCODE-distal
- FAM135A: ENCODE-proximal
- FASTKD2: ENCODE-proximal
- FCER2: ENCODE-distal
- FGFR1OP2: ENCODE-proximal
- FGL1: ENCODE-distal
- FIBCD1 (fibrinogen C domain containing 1): ENCODE-proximal
- FUBP1: DoRothEA, ENCODE-proximal, HOCOMOCO, ReMap
- GGA3: DoRothEA, ENCODE-proximal, HOCOMOCO, JASPAR, ReMap
- GLTPD2: ENCODE-distal
- GMPPA: ENCODE-proximal
- GOLM2: ENCODE-proximal
- GORASP2: ENCODE-proximal
- GP1BA: ENCODE-proximal
- GP1BB: ENCODE-proximal
- GPATCH3: ENCODE-proximal
- GRHL3: ENCODE-distal
- GRK4: ENCODE-proximal
- GRWD1: ENCODE-proximal
- HASPIN: ENCODE-proximal
- HERC1: ENCODE-proximal
- HNRNPH3: ENCODE-proximal
- HSBP1: ENCODE-proximal
- HSPA4: DoRothEA, ENCODE-proximal, HOCOMOCO, JASPAR, ReMap
- IKZF5: ENCODE-proximal
- INTS13: ENCODE-proximal
- IREB2: ARACNe-GTEx, DoRothEA, ENCODE-proximal, HOCOMOCO, JASPAR, ReMap
- IRX4: ENCODE-distal
- JPH4: ENCODE-proximal
- KBTBD6: ENCODE-proximal
- KIAA1191: ENCODE-proximal
- LAMC3: ENCODE-proximal
- LAMP1: ENCODE-proximal
- LRG1: ENCODE-distal
- LRPPRC (leucine rich pentatricopeptide repeat containing): ENCODE-distal
- LRRC28: ENCODE-proximal
- LRSAM1: DoRothEA, ENCODE-proximal, JASPAR, ReMap
- LSM3: ENCODE-proximal
- LUC7L2: DoRothEA, ENCODE-proximal, ReMap
- MAD1L1: DoRothEA, ENCODE-proximal, HOCOMOCO, JASPAR, ReMap
- MAK16: ENCODE-proximal
- MAP10 (microtubule associated protein 10): ENCODE-proximal
- MAP2K2: ENCODE-proximal
- MAPK1 (mitogen-activated protein kinase 1): ENCODE-proximal
- MAPK14: DoRothEA, ENCODE-proximal, HOCOMOCO, JASPAR, ReMap
- MARCHF7: ENCODE-proximal
- MAU2: ENCODE-proximal
- MBTPS1: DoRothEA, ENCODE-proximal, HOCOMOCO, JASPAR, ReMap
- MDH1B (malate dehydrogenase 1B): ENCODE-proximal
- MDH2: DoRothEA, ENCODE-proximal, HOCOMOCO, JASPAR, ReMap
- MED1: DoRothEA, ENCODE-proximal, HOCOMOCO, JASPAR, ReMap
- MED22 (mediator complex subunit 22): ENCODE-proximal
- METTL16: ENCODE-proximal
- MGME1: ENCODE-proximal
- MICOS10 (mitochondrial contact site and cristae organizing system subunit 10): DoRothEA, ENCODE-proximal, HOCOMOCO, JASPAR, ReMap
- MLX: ENCODE-proximal
- MMS22L: DoRothEA, ENCODE-proximal, HOCOMOCO, JASPAR, ReMap
- MRPL57: ENCODE-proximal
- MRPS7 (mitochondrial ribosomal protein S7): ENCODE-proximal
- MTRNR2L1: ENCODE-proximal
- MTRNR2L2: ENCODE-proximal
- MTRNR2L8: ENCODE-proximal
- NAA35 (N-alpha-acetyltransferase 35, NatC auxiliary subunit): ENCODE-proximal
- NAA38: ENCODE-proximal
- NANP: ARACNe-GTEx, DoRothEA, ENCODE-proximal, HOCOMOCO, JASPAR, ReMap
- NBPF1: ENCODE-proximal
- NCAPG: ENCODE-proximal
- NCOA4: DoRothEA, ENCODE-proximal, HOCOMOCO, JASPAR, ReMap
- NDUFA7: ENCODE-proximal
- NKTR: ENCODE-proximal
- NLE1: ENCODE-proximal
- NOL11: ENCODE-proximal
- NOL9: ENCODE-proximal
- NOP14: ENCODE-proximal
- NSUN3: ENCODE-proximal
- NUDT3: ENCODE-distal
- NUP214: ENCODE-proximal
- OFD1: ENCODE-proximal
- PAXBP1: DoRothEA, ENCODE-proximal, HOCOMOCO, JASPAR, ReMap
- PBLD: ENCODE-proximal
- PFKFB2: ENCODE-proximal
- PFN1: ENCODE-proximal
- PI4KA (phosphatidylinositol 4-kinase alpha): ENCODE-proximal
- PMF1: ENCODE-proximal
- PNN: ENCODE-proximal
- POLDIP3: DoRothEA, ENCODE-proximal, ReMap
- POLR1C: ENCODE-proximal
- POLR2E: DoRothEA, ENCODE-proximal, ReMap
- POP7: ENCODE-proximal
- PPCDC: DoRothEA, ENCODE-proximal, ReMap
- PPIL2: ENCODE-proximal
- PPIP5K2: ENCODE-distal
- PPP2R5C: ENCODE-distal
- PPP4R3B: DoRothEA, ENCODE-proximal, ReMap
- PRAME (PRAME nuclear receptor transcriptional regulator): ENCODE-proximal
- PRDX1: ENCODE-proximal
- PRKCB: ENCODE-distal
- PSMD5: ENCODE-proximal
- PTPN4: ENCODE-proximal
- PUF60: ENCODE-proximal
- QRFP: ENCODE-proximal
- QRICH1: DoRothEA, ENCODE-proximal, HOCOMOCO, ReMap
- RAB36: ENCODE-proximal
- RBM15: ARACNe-GTEx, DoRothEA, ENCODE-proximal, HOCOMOCO, JASPAR, ReMap
- RBM39: DoRothEA, ENCODE-proximal, HOCOMOCO, JASPAR, ReMap
- RC3H2 (ring finger and CCCH-type domains 2): ENCODE-proximal
- RFC5: ENCODE-proximal
- RIPOR3: ENCODE-distal
- RNF167: DoRothEA, ENCODE-proximal, HOCOMOCO, JASPAR, ReMap
- RPL10A: DoRothEA, ENCODE-proximal, ReMap
- RPL12: DoRothEA, ENCODE-proximal, JASPAR, ReMap
- RPL13A: ENCODE-proximal
- RPL17: ENCODE-proximal
- RPL23A: ENCODE-proximal
- RPL26: DoRothEA, ENCODE-proximal, HOCOMOCO, JASPAR, ReMap
- RPL7A (ribosomal protein L7a): DoRothEA, ENCODE-proximal, HOCOMOCO, ReMap
- RPS11: ENCODE-proximal
- RPS15A: ENCODE-proximal
- RPS19: DoRothEA, ENCODE-proximal, ReMap
- RPS2: ENCODE-proximal
- RPS28 (ribosomal protein S28): DoRothEA, ENCODE-proximal, ReMap
- RPS6: ENCODE-proximal
- RPS7: ENCODE-proximal
- RSPH1: ENCODE-distal
- RSPH14: ENCODE-proximal
- RUNX3: ENCODE-distal
- RXRB: ENCODE-proximal
- SCAMP5: DoRothEA, ENCODE-proximal, HOCOMOCO, JASPAR, ReMap
- SDF2L1: ENCODE-proximal
- SEPTIN7: ENCODE-proximal
- SF1: ENCODE-proximal
- SKA3: ENCODE-proximal
- SLC15A4: DoRothEA, ENCODE-proximal, HOCOMOCO, JASPAR, ReMap
- SLC25A11: ENCODE-proximal
- SLC26A8: ENCODE-proximal
- SLC39A7: ENCODE-proximal
- SLX4IP: DoRothEA, ENCODE-proximal, ReMap
- SMG5: ENCODE-proximal
- SNAP29: ENCODE-proximal
- SNX5: ARACNe-GTEx, DoRothEA, ENCODE-proximal, ReMap
- SP5: ENCODE-distal
- SPAG16: ENCODE-proximal
- SPDL1: DoRothEA, ENCODE-proximal, HOCOMOCO, JASPAR, ReMap
- SRRT: DoRothEA, ENCODE-proximal, ReMap
- SRSF10: ENCODE-proximal
- SSMEM1: ENCODE-proximal
- STRIP1: ENCODE-proximal
- STX5: ENCODE-proximal
- STXBP4: ENCODE-proximal
- STYXL1: DoRothEA, ENCODE-proximal, HOCOMOCO, JASPAR, ReMap
- SUGP1: ENCODE-proximal
- SUPT5H: DoRothEA, ENCODE-proximal, JASPAR, ReMap
- TEX15: ENCODE-distal
- THADA: DoRothEA, ENCODE-proximal, ReMap
- THAP1: DoRothEA, ENCODE-proximal, HOCOMOCO, ReMap
- THAP2: DoRothEA, ENCODE-proximal, ReMap
- THAP7: ENCODE-proximal
- THY1: ENCODE-distal
- TIPIN: ENCODE-proximal
- TM4SF5: ENCODE-distal
- TMEM18: DoRothEA, ENCODE-proximal, ReMap
- TMEM209: ENCODE-proximal
- TMEM79: ENCODE-proximal
- TMEM88: ENCODE-proximal
- TNRC6B: ENCODE-distal
- TOP3B: ENCODE-proximal
- TRAPPC2: ENCODE-proximal
- TRIM48 (tripartite motif containing 48): ENCODE-proximal
- TRIM50: ENCODE-distal
- TSPYL6: ENCODE-proximal
- TTC32: DoRothEA, ENCODE-proximal, ReMap
- TUBGCP5: DoRothEA, ENCODE-proximal, HOCOMOCO, JASPAR, ReMap
- UBE2D3: ARACNe-GTEx, DoRothEA, ENCODE-proximal, HOCOMOCO, JASPAR, ReMap
- UHRF2: DoRothEA, ENCODE-proximal, HOCOMOCO, JASPAR, ReMap
- UNC45B: ENCODE-proximal
- UPK1B: ENCODE-distal
- WDR73: ENCODE-proximal
- WDR74: DoRothEA, ENCODE-proximal, ReMap
- WDR77: ENCODE-proximal
- XPC: ENCODE-proximal
- YDJC: ENCODE-proximal
- YIPF3: ENCODE-proximal
- YOD1: ARACNe-GTEx, DoRothEA, ENCODE-proximal, HOCOMOCO, JASPAR, ReMap
- YPEL1: ENCODE-proximal
- ZBED11: DoRothEA, ENCODE-proximal, HOCOMOCO, JASPAR, ReMap
- ZCCHC7 (zinc finger CCHC-type containing 7): ENCODE-distal
- ZFC3H1: DoRothEA, ENCODE-proximal, ReMap
- ZFP91: DoRothEA, ENCODE-proximal, HOCOMOCO, JASPAR, ReMap
- ZNF280A: ENCODE-proximal
- ZNF280B: ENCODE-proximal
- ZNF341: DoRothEA, ENCODE-proximal, ReMap
- ZNF346: ENCODE-proximal
- ZNF595: ENCODE-proximal
- ZNF718: ENCODE-proximal
- ZZZ3: ARACNe-GTEx, DoRothEA, ENCODE-proximal, HOCOMOCO, JASPAR, ReMap
